Kinetic measurements of one enzymatic reaction
Lactobacillus casei: carboxylesterase (EC 3.1.1.1), Q8KT44. Source: Intracellular esterase from Lactobacillus casei LILA: nucleotide sequencing, purification, and characterization (PMID 12741535).
  - forward direction; recombinant; pH 5.5, 25 °C; Km(Ethyl hexanoate) 0.0028 M, Vmax/Km(Ethyl hexanoate) 0.01383 l g^-1 s^-1, Vmax 3.833e-05 mol s^-1 g^-1, concentration(Ethyl hexanoate) 0.001 to 0.3 M, concentration(unknown compound) 0.00017 to 0.0022 mg/ml
Lactobacillus casei: arylesterase (EC 3.1.1.2), Q7WZT5. Source: Nucleotide sequencing, purification, and biochemical properties of an arylesterase from Lactobacillus casei LILA (PMID 12939078).
  - forward direction; recombinant; pH 7.5, 35 °C; Km(Ethyl hexanoate) 0.0032 M, Vmax 7.167e-05 mol s^-1 g^-1, concentration(Ethyl hexanoate) 0.001 to 0.3 M, concentration(unknown compound) 6.4e-05 to 0.003 mg/ml, Vmax/Km(Ethyl hexanoate) 0.02167 l g^-1 s^-1
Lactococcus lactis subsp. cremoris: carboxylesterase (EC 3.1.1.1), estA (A2RMI9). Source: Intracellular esterase from Lactobacillus casei LILA: nucleotide sequencing, purification, and characterization (PMID 12741535).
  - forward direction; recombinant; pH 7.5, 30 °C; Vmax/Km(Ethyl hexanoate) 0.06 l g^-1 s^-1, Vmax 0.00045 mol s^-1 g^-1, concentration(Ethyl hexanoate) 0.001 to 0.3 M, Km(Ethyl hexanoate) 0.0075 M, concentration(unknown compound) 0.00017 to 0.0022 mg/ml

Reaction: H2O + Ethyl hexanoate <-> Ethanol + Hexanoate (SABIO-RK)